The Staphylococcus aureus Putative Quorum Sensing Peptide Exporter, AgrB (AgrB) Family (TC 9.B.46)
============================================================

Transporter Classification Database family. Class 9: Incompletely Characterized Transport Systems; subclass 9.B: Putative transport proteins.

AgrB of Staphylococcus aureus is a 187 aa transmembrane protein with 6 experimentally predicted TMSs. It exhibits proteolytic activity, acting on a precursor quorum sensing autoinducing peptide (AIP), AgrD. It is proposed to export the processed AIP polypeptide.

An operon, agrABCD encodes in addition to AgrB and AgrD, AgrC, a transmembrane sensor kinase, and AgrA, a response regulator. AgrA-P controls the expression of about 20 genes including virulence genes.

AIP is a thiolactone containing a ring of 5 amino acids formed by a thioester linkage between the thiol group in a cysteyl residue and the C-terminal carboxyl group of the peptide; there is a tail of 2-4 amino acyl residues depending on the species. AgrB is proposed to catalyze proteolytic processing, thioester bond formation and secretion. Homologues are found in several species of Staphylococcus as well as species of Clostridium, Listeria and Enterococcus.

The proposed transport reaction catalyzed by AgrB is:

AIP (in) AIP (out).